# T-box(Thr) regulon

Organism: Clostridium leptum DSM 753
Source: RegPrecise 3
Regulator type: RNA regulatory element
Size: 1 genes in 1 operons
Method: comparative genomics reconstruction; positions are relative to the first gene's start codon

Regulated operons:
Operon thrS
  Element: CAAAAACGTTGAGAA... at -241 (score 85.1)
  thrS (CLOLEP_03968): Threonyl-tRNA synthetase (EC 6.1.1.3)

Biological process: Amino acid metabolism
Effector: Thr-tRNA
Regulator family: RF00230
Regulog: T-box(Thr) - Clostridiaceae
